Activation and evasion of lectin pathway (LP) of complement
Evasion Mechanisms Used by Pathogens to Escape the Lectin Complement Pathway. Anne Rosbjerg, et al. Front Microbiol. 2017;8:868. PMC5427104, F1

Activation and evasion of lectin pathway (LP) of complement. (A) The LP is activated when the pattern recognition molecules (PRMs) Mannose-Binding Lectin (MBL), ficolins or collectin-10/-11 recognize pathogen associated molecular patterns (PAMPs) on microbial surfaces. Pathogen recognition activates the PRM-associated serine proteases, MASPs, that catalyze C4 and C2 cleavage, leading to C3 convertase (C4b2a) formation. The C3 convertase cleaves C3 into the opsonin C3b and the anaphylatoxin C3a. Activation of C3 also leads to downstream formation of the C5 convertase (C4b2a3b) which cleaves C5 into the anaphylatoxin C5a and the fragment C5b. Attachment of C5b to the pathogen surface initiates formation of the lytic terminal membrane attack complex (C5b-9). The functions of these generated cleavage products include opsonization and lysis of the pathogen as well as generation of an inflammatory response. Complement inhibitory proteins like C1-INH and C4BP prevent excessive complement activation on host cells. (B) Microorganisms have developed multiple ways to evade complement actions and the mechanisms known to interfere with LP activation are: (1) masking of the PAMPs and thus avoiding being recognized by PRMs, (2) surface expression or secretion of proteins that bind and inhibit LP PRMs by disruption of the PRM:MASP complex and/or by impairment of PRM ligand-binding, (3) secretion of proteases that cleave and destruct LP components, (4) recruitment of the host’s complement inhibitory proteins; C1-INH that inhibits the MASP activity and C4BP that inactivates C4b, (5) utilization of LP components for voluntary opsonization by intracellular pathogens, (6) prevention of C3 convertase assembly by hijacking C2 via a surface expressed protein or by blocking the C2 binding-site on C4b via a secreted protein.

Possible Homo sapiens genes, matched automatically to the figure's text: C2, C5, C3, C4B
